Reaction: protodeoxyviolaceinate,NADH:O2 oxidoreductase
KEGG reaction R11374

Equation:
Protodeoxyviolaceinic acid + Oxygen + NADH + H+ <=> Deoxyviolaceinic acid + NAD+ + H2O

Compounds:
- H2O (C00001, H2O)
- NAD+ (C00003, C21H28N7O14P2)
- NADH (C00004, C21H29N7O14P2)
- Oxygen (C00007, O2)
- H+ (C00080, H)
- Protodeoxyviolaceinic acid (C21131, C21H15N3O2)
- Deoxyviolaceinic acid (C21132, C21H15N3O3)

Substrate-product pairs:
- Protodeoxyviolaceinic acid / Deoxyviolaceinic acid (RC03365)

Pathways:
- Staurosporine biosynthesis (map00404)

Enzymes:
- violacein synthase (EC 1.14.13.224)

Orthologs:
- violacein synthase (vioC, K20090)

Cross-references:
- RHEA: 49671
